L-lysine biosynthesis via DAP pathway in Clostridium botulinum (strain Kyoto / Type A2)

Class: Amino-acid biosynthesis

Sub-pathway: LL-2,6-diaminopimelate from (S)-tetrahydrodipicolinate (acetylase route)
Step 1 of 3: 2,3,4,5-tetrahydropyridine-2,6-dicarboxylate N-acetyltransferase, gene dapH (CLM_3568), UniProt C1FL32, EC 2.3.1.89
  (S)-2,3,4,5-tetrahydrodipicolinate + acetyl-CoA + H2O = L-2-acetamido-6-oxoheptanedioate + CoA [RHEA:13085]
  Function: Catalyzes the transfer of an acetyl group from acetyl-CoA to tetrahydrodipicolinate.
  Evidence for the pathway: by sequence model
